Curated chemical-gene interactions, Comparative Toxicogenomics Database
Organism: Rattus

Interactions in context:
- ABCB11 protein affects the import of the compound (PMID 15901796)
- the compound inhibits the reaction [ABCB11 protein affects the import of Taurocholic Acid] (PMID 15901796)

Compound: Pravastatin (MeSH D017035)
